Reaction catalysed:
- Hydrolysis of proteins with broad specificity for peptide bonds, similar to those of papain and chymopapain

Swiss-Prot proteins (1 in 1 organisms):
- Carica papaya (Papaya): P10056

This is EC 3.4.22.30, caricain.
Other names: papaya peptidase A; papaya peptidase II; papaya proteinase III; papaya proteinase Omega; papaya proteinase Q
Class: Hydrolases (EC 3.-.-.-) > Acting on peptide bonds (peptidases) (EC 3.4.-.-) > Cysteine endopeptidases (EC 3.4.22.-)
Comments:
- From the papaya plant, Carica papaya.
- Belongs to peptidase family C1.
